Dhrs7c (MGI:MGI:1915710)
GO-CAM causal activity model. Organism: Mus musculus.

Annotated activities:
- Dhrs7c has all-trans-retinol dehydrogenase (NAD+) activity [direct assay: PMID 21995425]
- Dhrs7c acts causally upstream of or within regulation of release of sequestered calcium ion into cytosol by sarcoplasmic reticulum [direct assay: PMID 21995425]
Other statements:
- Dhrs7c (located in longitudinal sarcoplasmic reticulum (part of cell of skeletal muscle; part of skeletal muscle tissue)) [direct assay: PMID 21995425]
- Dhrs7c (located in sarcoplasmic reticulum membrane (part of cell of skeletal muscle; part of skeletal muscle tissue)) [direct assay: PMID 21995425]